One subsystem of OptFlux repository model iSR432, a genome-scale metabolic model of an organism that the file does not name: 1 reaction.

reaction | equation | compartment | EC | gene rule | PMID
Phosphoglycolatephosphatase | 2-Phosphoglycolate + H2O → Glycolate C2H3O3 + Phosphate | cytosol | 3.1.3.18 | - | -

Subsystem: Glyoxylate and Dicarboxylate Metabolism